# ItgaD+Itgb2
Organism: Mus musculus

Ligands in cell-cell communication lists:
1. Vcam1 (Vascular cell adhesion protein 1): listed by Baccin 2020; membrane ligand; curators' verdict: correct; PMID 16988024